2-imino-3-(indol-3-yl)propanoate (cpd23128) in ModelSEED biochemistry

formula C11H10N2O2, charge 0, mass 202.0; SMILES [NH2+]=C(Cc1c[nH]c2ccccc12)C(=O)[O-]; InChIKey LKYWXXAVLLVJAS-UHFFFAOYSA-N

Synonyms: 2-iminio-3-(1H-indol-3-yl)propanoate; 2-iminio-3-(indol-3-yl)propanoate; im-IPA

MetaCyc CPD-11890; ChEBI 59193

Formed in:
- O2 + L-Tryptophan => H2O2 + 2-imino-3-(indol-3-yl)propanoate (rxn21218, EC 1.4.3.-, 1.4.3.23)
Consumed in:
- 2 2-imino-3-(indol-3-yl)propanoate <=> NH3 + 3 H+ + chromopyrrolate (rxn21219)
- 2 2-imino-3-(indol-3-yl)propanoate <=> CO2 + NH3 + 2 H+ + protodeoxyviolaceinate (rxn23601)
- H2O2 + 2 2-imino-3-(indol-3-yl)propanoate => 2 H2O + N-[2-(carboxylatoamino)-1,2-bis(1H-indol-3-yl)ethyl]carbamate (rxn48071)
- H2O2 + 2 2-imino-3-(indol-3-yl)propanoate => 2 H2O + NH3 + H+ + chromopyrrolate (rxn53043)